Regulog: MepR - Staphylococcaceae
Species: Staphylococcaceae
Database: RegPrecise 3
Biological process: Multidrug resistance
Effector: Bis-indoles; Distamycin
Regulator family: MarR
Regulator type: Transcription factor
Regulation mode: repressor
Genomes: Staphylococcus aureus subsp. aureus N315 (2 genes); Staphylococcus haemolyticus JCSC1435 (3 genes); Staphylococcus saprophyticus subsp. saprophyticus ATCC 15305 (2 genes); Staphylococcus carnosus subsp. carnosus TM300 (2 genes)
Most common sites: TAGTTAGATATCTAATTA, TAGTTAGACATCTAACGA, TAGTTAGATATCTAATTG, TTGTTAGTAAGCTAATTA, TCGTTAGACATCTAACGA, TTATTAGACATCTAACAT

Regulated gene orthologs, most conserved first:
- mepR (multidrug binding repressor, MarR family): 4 of 4 genomes (SA0322, SH0675, SSP2141, Sca_2432)
- mepA (Na+-driven multidrug efflux pump, MATE family): 4 of 4 genomes (SA0323, SH0676, SSP2140, Sca_2433)
